RHEA:53332: 2-(5Z,8Z,11Z,14Z-eicosatetraenoyl)-glycerol + O2 = 2-[15(S)-hydroperoxy-(5Z,8Z,11Z,13E)-eicosatetraenoyl]-glycerol

Left side:
- 2-(5Z,8Z,11Z,14Z-eicosatetraenoyl)-glycerol [2-arachidonoylglycerol]: CHEBI:52392; formula C23H38O4, charge 0; SMILES CCCCC/C=C\C/C=C\C/C=C\C/C=C\CCCC(=O)OC(CO)CO
- O2 [dioxygen]: CHEBI:15379; formula O2, charge 0; SMILES O=O
Right side:
- 2-[15(S)-hydroperoxy-(5Z,8Z,11Z,13E)-eicosatetraenoyl]-glycerol [15(S)-HPETE 2-glyceryl ester]: CHEBI:137187; formula C23H38O6, charge 0; SMILES CCCCC[C@@H](/C=C/C=C\C/C=C\C/C=C\CCCC(=O)OC(CO)CO)OO
Reaction SMILES (left to right): [H]C(CO)(CO)OC(=O)CCC/C=C\C/C=C\C/C=C\C/C=C\CCCCC.O=O>>CCCCC[C@@H](/C=C/C=C\C/C=C\C/C=C\CCCC(=O)OC(CO)CO)OO
Status: approved, chemically balanced.

Enzymes curated in Swiss-Prot (2 proteins, 2 organisms):
- Homo sapiens (Human): ALOX15B, Polyunsaturated fatty acid lipoxygenase ALOX15B (O15296; physiological direction left-to-right; experimental; PMID:11956198)
- Rattus norvegicus (Rat): Alox15b, Polyunsaturated fatty acid lipoxygenase ALOX15B (Q8K4F2; physiological direction left-to-right; by similarity)

Literature: PMID:11956198
